A KEGG ortholog group

Functional classification
KEGG Orthology (KO) > Not Included in Pathway or Brite > Unclassified: metabolism > Amino acid metabolism

The ortholog described above: glyoxylase I family protein
KEGG ortholog K08234
Symbol: yaeR

Genes in model organisms
Arabidopsis thaliana (thale cress): AT5G57040
Escherichia coli K-12 MG1655: yaeR
Bacillus subtilis subsp. subtilis 168: ywkD
Oryza sativa japonica (Japanese rice): 4342451
Pseudomonas aeruginosa PAO1: PA2546
Synechocystis sp. PCC 6803: sll1675

Cross-references
COG: COG0346
